Xanthopterin-B2 (cpd01558) in ModelSEED biochemistry

formula C9H9N4O4, charge -1, mass 238.0; SMILES CC(O)C(=O)C1=Nc2c([n-]c(=O)[nH]c2=O)NC1; InChIKey GBNZHIRJNYQKLJ-UHFFFAOYSA-M

Synonyms: 1-(7,8-Dihydro-2,4-dihydroxypteridin-6-yl)-2-hydroxypropan-1-one; 6-lactoyl-7,8-dihydropteridine-2,4(1H,3H)-dione; Xanthopterin

KEGG C02333; MetaCyc CPD-1127; ChEBI 17953

Formed in:
- H2O + Sepiapterin => NH3 + Xanthopterin-B2 (rxn02131, EC 3.5.4.24)
- H2O + sepiapterin => NH3 + Xanthopterin-B2 (rxn48875)